Relations of Homo sapiens GRM5 in Comparative Toxicogenomics Database, through Pathway Commons

GRM5 is affected by (S)-3,5-dihydroxyphenylglycine; 2-methyl-6-(phenylethynyl)pyridine; Aflatoxin B2 alpha [PMID 30157460]; N-acetyl-L-cysteine [PMID 19136971]; Quisqualic acid; S-(1,2-dichlorovinyl)-L-cysteine [PMID 35811015]; Zinc deficiency [PMID 18356318]; aflatoxin B1 [PMID 27153756]; benzo[a]pyrene [PMID 27901495]; benzo[e]pyrene [PMID 30157460]; bis(2-ethylhexyl) phthalate [PMID 31163220]; bisphenol A [PMID 31601247]; butan-1-ol [PMID 15470141]; fulvestrant [PMID 31601247]; methapyrilene [PMID 30157460]; paracetamol [PMID 22230336]; perfluorohexanesulfonic acid [PMID 25812627]; perfluorooctane-1-sulfonic acid [PMID 25812627].